L-glutamyl-[protein] (cpd41850) in ModelSEED biochemistry

Formed in:
- H2O + L-glutaminyl-[protein] <=> NH3 + L-glutamyl-[protein] (rxn49064)
- H2O + [protein]-L-glutamate 5-O-methyl ester <=> H+ + Methanol + L-glutamyl-[protein] (rxn49533)
- H2O + H+ + Vitamin K1 oxide + 4-carboxy-L-glutamyl-[protein] <=> O2 + CO2 + Phytonadiol + L-glutamyl-[protein] (rxn52031)
- H2O + 5-O-(ADP-D-ribosyl)-L-glutamyl-[protein] <=> H+ + ADPribose + L-glutamyl-[protein] (rxn54435)
- H2O + gamma-L-glutamyl-L-glutamyl-[protein] <=> L-Glutamate + L-glutamyl-[protein] (rxn54809)
Consumed in:
- S-Adenosyl-L-methionine + L-glutamyl-[protein] <=> S-Adenosyl-homocysteine + [protein]-L-glutamate 5-O-methyl ester (rxn49627)
- NAD + L-glutamyl-[protein] <=> Nicotinamide + 5-O-(ADP-D-ribosyl)-L-glutamyl-[protein] (rxn54429)
- ATP + L-Glutamate + L-glutamyl-[protein] <=> ADP + Phosphate + H+ + gamma-L-glutamyl-L-glutamyl-[protein] (rxn54807)
- ATP + Glycine + L-glutamyl-[protein] <=> ADP + Phosphate + H+ + glycyl-L-glutamyl-[protein] (rxn56257)